# Carmoisine
KEGG compound C19358
Also called: Azorubin; C.I. Acid Red 14

Properties
* Formula: C20H12N2O7S2. 2Na
* Exact mass: 501.9881
* Mol weight: 502.43

Cross-references
* CAS: 3567-69-9
* PubChem: 124490030
* ChEBI: 82414
